EC 3.4.24.27: thermolysin (BRENDA) (part 7 of 8)
Reaction: preferential cleavage: -/-Leu > -/-Phe

Variants (continued):
- N227R (55% residual activity with casein, no residual activity with substrate N-[3-(2-furyl)acryloyl]-Gly-L-Leu amide); Bacillus thermoproteolyticus [Kusano 2009]
- P208H (absence of CaCl2, 0.61% of wild-type activity, presence of 5 mM CaCl2, 61% of wild-type activity. Decrease in amount of enzyme secreted compared to wild-type); Bacillus thermoproteolyticus [Matsumiya 2005]
- Q128A (site-directed mutagenesis, the mutant shows slightly reduced activity compared to the wild-type enzyme); Bacillus thermoproteolyticus [Tatsumi 2007]
- Q128E (site-directed mutagenesis, the mutant shows similar activity compared to the wild-type enzyme); Bacillus thermoproteolyticus [Tatsumi 2007]
- Q128K (site-directed mutagenesis, the mutant shows reduced activity compared to the wild-type enzyme); Bacillus thermoproteolyticus [Tatsumi 2007]
- Q225A (site-directed mutagenesis, the mutant shows altered pKa value and stimulation of activity by NaCl and reduced activity with the negatively charged substrate N-carbobenzoxy-L-aspartyl-L-phenylalanine methyl ester substrate compared to the wild-type enzyme); Bacillus thermoproteolyticus [Tatsumi 2007]
- Q225D (site-directed mutagenesis, the mutant shows increased activity compared to the wild-type enzyme); Bacillus thermoproteolyticus [Tatsumi 2007]
- Q225E (site-directed mutagenesis, the mutant shows similar activity compared to the wild-type enzyme); Bacillus thermoproteolyticus [Tatsumi 2007]
- Q225K (site-directed mutagenesis, the mutant shows slightly reduced activity compared to the wild-type enzyme); Bacillus thermoproteolyticus [Tatsumi 2007]
- Q225R (site-directed mutagenesis, the mutant shows similar activity compared to the wild-type enzyme); Bacillus thermoproteolyticus [Tatsumi 2007]
- Q225V (site-directed mutagenesis, the mutant shows altered pKa value and stimulation of activity by NaCl and reduced activity with the negatively charged substrate N-carbobenzoxy-L-aspartyl-L-phenylalanine methyl ester substrate compared to the wild-type enzyme); Bacillus thermoproteolyticus [Tatsumi 2007]
- R203A (the mutant shows 5fold decreased catalytic efficiency compared to the wild-type enzyme); Bacillus thermoproteolyticus [Inouye 2007b]
- R203M (site-directed mutagenesis); Bacillus thermoproteolyticus [Marie-Claire 1997]
- R203M (the mutant shows 2300fold decreased catalytic efficiency compared to the wild-type enzyme); Bacillus thermoproteolyticus [Inouye 2007b]
- S103A (the mutant shows 3fold decreased catalytic efficiency compared to the wild-type enzyme); Bacillus thermoproteolyticus [Inouye 2007b]
- S169A (112% residual activity with casein, 64% residual activity with substrate N-[3-(2-furyl)acryloyl]-Gly-L-Leu amide); Bacillus thermoproteolyticus [Kusano 2009]
- S169D (complete loss of activity); Bacillus thermoproteolyticus [Kusano 2009]
- S169E (complete loss of activity); Bacillus thermoproteolyticus [Kusano 2009]
- S169H (complete loss of activity); Bacillus thermoproteolyticus [Kusano 2009]
- S169K (complete loss of activity); Bacillus thermoproteolyticus [Kusano 2009]
- S169R (complete loss of activity); Bacillus thermoproteolyticus [Kusano 2009]
- S198D (site directed mutagenesis, the mutant shows similar activity compared to the wild-type enzyme); Bacillus thermoproteolyticus [Takita 2008]
- S218D (site directed mutagenesis, the mutant shows similar activity compared to the wild-type enzyme); Bacillus thermoproteolyticus [Takita 2008]
- S234A (88% residual activity with casein, 17% residual activity with substrate N-[3-(2-furyl)acryloyl]-Gly-L-Leu amide. Thermal inactivation at 80°C is greatly suppressed); Bacillus thermoproteolyticus [Kusano 2009]
- S234D (5% residual activity with casein, no residual activity with substrate N-[3-(2-furyl)acryloyl]-Gly-L-Leu amide); Bacillus thermoproteolyticus [Kusano 2009]
- S234E (4% residual activity with casein, 7% residual activity with substrate N-[3-(2-furyl)acryloyl]-Gly-L-Leu amide); Bacillus thermoproteolyticus [Kusano 2009]
- S234H (32% residual activity with casein, no residual activity with substrate N-[3-(2-furyl)acryloyl]-Gly-L-Leu amide); Bacillus thermoproteolyticus [Kusano 2009]
- S234K (complete loss of activity); Bacillus thermoproteolyticus [Kusano 2009]
- S234R (complete loss of activity); Bacillus thermoproteolyticus [Kusano 2009]
- S254D (site directed mutagenesis, the mutant shows similar activity compared to the wild-type enzyme); Bacillus thermoproteolyticus [Takita 2008]
- S25D (site directed mutagenesis, the catalytic activity is of the mutant enzyme is similar to the wild-type in absence of NaCl, but increased in presence of 4 M NaCl); Bacillus thermoproteolyticus [Takita 2008]
- S53D (site directed mutagenesis, the catalytic activity is of the mutant enzyme is similar to the wild-type in absence of NaCl, but increased in presence of 4 M NaCl, increased thermostability in presence of 10 mM CaCl2); Bacillus thermoproteolyticus [Takita 2008]
- S53D (the mutation increases the stability of thermolysin); Bacillus thermoproteolyticus [Kusano 2010b]
- S53D/G8C/N60C/S65P (the mutant shows about 110% casein-hydrolytic activity compared to the wild type enzyme); Bacillus thermoproteolyticus [Kusano 2010b]
- S53D/L155A (the mutation yields the greatest increase in the thermal stability and shows about 90% casein-hydrolytic activity compared to the wild type enzyme); Bacillus thermoproteolyticus [Kusano 2010b]
- S53D/L155A/G8C/N60C/S65P (the mutant shows about 70% casein-hydrolytic activity compared to the wild type enzyme); Bacillus thermoproteolyticus [Kusano 2010b]
- S65D (site directed mutagenesis, the catalytic activity is of the mutant enzyme is similar to the wild-type in absence of NaCl, but increased in presence of 4 M NaCl, increased thermostability in presence of 10 mM CaCl2); Bacillus thermoproteolyticus [Takita 2008]
- V230A (17% residual activity with casein, no residual activity with substrate N-[3-(2-furyl)acryloyl]-Gly-L-Leu amide); Bacillus thermoproteolyticus [Kusano 2009]
- V230D (complete loss of activity); Bacillus thermoproteolyticus [Kusano 2009]
- V230E (complete loss of activity); Bacillus thermoproteolyticus [Kusano 2009]
- V230H (complete loss of activity); Bacillus thermoproteolyticus [Kusano 2009]
- V230K (3% residual activity with casein, no residual activity with substrate N-[3-(2-furyl)acryloyl]-Gly-L-Leu amide); Bacillus thermoproteolyticus [Kusano 2009]
- V230R (6% residual activity with casein, 12% residual activity with substrate N-[3-(2-furyl)acryloyl]-Gly-L-Leu amide); Bacillus thermoproteolyticus [Kusano 2009]
- W115A (complete loss of activity); Bacillus thermoproteolyticus [Kusano 2009]
- W115D (complete loss of activity); Bacillus thermoproteolyticus [Kusano 2009]
- W115E (complete loss of activity); Bacillus thermoproteolyticus [Kusano 2009]
- W115H (complete loss of activity); Bacillus thermoproteolyticus [Kusano 2009]
- W115K (complete loss of activity); Bacillus thermoproteolyticus [Kusano 2009]
- W115L (inactive mutant); Bacillus thermoproteolyticus [Inouye 2007b]
- W115R (complete loss of activity); Bacillus thermoproteolyticus [Kusano 2009]
- W115V (inactive mutant); Bacillus thermoproteolyticus [Inouye 2007b]
- Y157A (11% residual activity with casein, no residual activity with substrate N-[3-(2-furyl)acryloyl]-Gly-L-Leu amide); Bacillus thermoproteolyticus [Kusano 2009]
- Y157D (1% residual activity with casein, no residual activity with substrate N-[3-(2-furyl)acryloyl]-Gly-L-Leu amide); Bacillus thermoproteolyticus [Kusano 2009]
- Y157E (13% residual activity with casein, no residual activity with substrate N-[3-(2-furyl)acryloyl]-Gly-L-Leu amide); Bacillus thermoproteolyticus [Kusano 2009]
- Y157F (site-directed mutagenesis); Bacillus thermoproteolyticus [Marie-Claire 1998]
- Y157H (24% residual activity with casein, no residual activity with substrate N-[3-(2-furyl)acryloyl]-Gly-L-Leu amide); Bacillus thermoproteolyticus [Kusano 2009]
- Y157K (7% residual activity with casein, no residual activity with substrate N-[3-(2-furyl)acryloyl]-Gly-L-Leu amide); Bacillus thermoproteolyticus [Kusano 2009]
- Y157R (complete loss of activity); Bacillus thermoproteolyticus [Kusano 2009]

Subunits:
- TLPs have a two domain structure; Geobacillus stearothermophilus [Eijsink 2011]
- in presence of Ca2+, enzyme exhibits four autodegradation sites, one of them being Gly154-Leu155; Bacillus thermoproteolyticus [Matsumiya 2004]
- structure determination and molecular dynamics simulations, overview; Bacillus thermoproteolyticus [Hu 2008]
- the enzyme consists of a beta-rich N-terminal domain and an alpha-helix C-terminal domain connected by a central alpha-helix, which is located at the bottom of the active site cleft; Bacillus thermoproteolyticus [Inouye 2007b]
- x * 22 852, propeptide of thermolysin, sequence calculation, x * 26000, mature enzyme, SDS-PAGE; Bacillus thermoproteolyticus [Yasukawa 2007b]
- x * 34400; Geobacillus stearothermophilus [Ke 2013]
- x * 34600, SDS-PAGE; Bacillus thermoproteolyticus [Inouye 2006]
- x * 34600, recombinant mature enzyme, SDS-PAGE; Bacillus thermoproteolyticus [Menach 2012]
- x * 35000, SDS-PAGE; Halobacillus sp. [Yang 2013]
- x * 35000, SDS-PAGE, x * 55170, calculated; Staphylococcus pseudintermedius [Wladyka 2008]
- monomer (1 * 37000-38000, Bacillus thermoproteolyticus, SDS-PAGE, gel filtration in 6 M guanidine hydrochloride); Bacillus thermoproteolyticus [Titani 1972]

Molecular weight:
- 26000 Da (x * 22 852, propeptide of thermolysin, sequence calculation, x * 26000, mature enzyme, SDS-PAGE); Bacillus thermoproteolyticus [Yasukawa 2007b]
- 34400 Da (x * 34400); Geobacillus stearothermophilus [Ke 2013]
- 34500 Da; Bacillus thermoproteolyticus [English 1999]
- 34600 Da; Bacillus thermoproteolyticus [Gaucher 1999, Baltora-Rosset 1999]
- 34600 Da (gel filtration); Bacillus thermoproteolyticus [Takeuchi 1999]
- 34600 Da (x * 34600, SDS-PAGE); Bacillus thermoproteolyticus [Inouye 2006]
- 34600 Da (x * 34600, recombinant mature enzyme, SDS-PAGE); Bacillus thermoproteolyticus [Menach 2012]
- 34800 Da (Bacillus thermoproteolyticus, amino acid composition, amino acid sequence); Bacillus thermoproteolyticus [Titani 1972]
- 35000 Da (x * 35000, SDS-PAGE); Halobacillus sp. [Yang 2013]
- 35000 Da (x * 35000, SDS-PAGE, x * 55170, calculated); Staphylococcus pseudintermedius [Wladyka 2008]
- 36000 Da (Western blot); Bacillus thermoproteolyticus [Marie-Claire 1997, Marie-Claire 1998]
- 36400 Da (gel filtration); Bacillus thermoproteolyticus [Gaucher 2002]
- 37500 Da (Bacillus thermoproteolyticus, sedimentation equilibrium method); Bacillus thermoproteolyticus [Ohta 1966]
- 55170 Da (x * 35000, SDS-PAGE, x * 55170, calculated); Staphylococcus pseudintermedius [Wladyka 2008]

pH optimum:
- 5.8 (F-AspPheOMe as substrate); Bacillus thermoproteolyticus [Murakami 2001]
- 6-7.5; Bacillus thermoproteolyticus [Kudryashova 1998]
- 6.5-7; Bacillus thermoproteolyticus [Kuzuya 2001, Inouye 2006, Yasukawa 2007a, Yasukawa 2007b]
- 7; Bacillus thermoproteolyticus [Inouye 1997, Tatsumi 2007, Hashida 2007a, Hashida 2007b, Ceruso 2012]
- 7 (around pH 7.0); Bacillus thermoproteolyticus [Kusano 2010a]
- 7 (assay at); Bacillus sp. (in: Bacteria) [Matsumiya 2011]
- 7-7.5; Bacillus proteolyticus [Oyama 1992]
- 7-7.5 (assay at); Bacillus sp. (in: Bacteria) [Ceruso 2012]
- 7.2 (assay at); Bacillus thermoproteolyticus [Pazhang 2006]
- 7.3 (Z-ArgPheOMe as substrate); Bacillus thermoproteolyticus [Murakami 2001]
- 7.4 (assay at); Homo sapiens, Bacillus thermoproteolyticus [Gragnani 2007, Gokhale 2007, Owen 2007]
- 7.5 (assay at); Bacillus thermoproteolyticus, Geobacillus stearothermophilus [Takita 2008, Inouye 2007b, Yasukawa 2006, Menach 2010, Chen 2012, Sato 2012, Adekoya 2014, Menach 2012, Kim 2015]
- 8; Halobacillus sp. [Yang 2013]

pH range:
- bell-shaped pH-dependence with importance of surfacecharges of thermolysin, the bell-shaped pH dependence profile of the FAGLA-hydrolyzing activity of thermolysin is shifted from pH 5.4 to pH 6.7 by the addition of 4 M NaCl; Bacillus thermoproteolyticus [Tatsumi 2007]
- pH profile; Bacillus thermoproteolyticus [Yasukawa 2007a]
- 4-11 (active at broad pH intervals); Halobacillus sp. [Yang 2013]
- 5-8.5; Bacillus thermoproteolyticus [Inouye 1997, Kuzuya 2001]
- 5-8.5 (activity range, profile overview); Bacillus thermoproteolyticus [Menach 2012]
- 5.5-8.5 (for hydrolysis of neutral substrate N-[3-(2-furyl)acryloyl]-glycyl-L-leucine amide, wild-type and mutants N112D, N112E exhibit bell-shaped pH-dependence. For hydrolysis of negatively charged substrate N-carbobenzoxy-L-Asp-L-Phe methyl ester, wild-type shows bell-shaped pH-dependence, for mutants N112D and N112E, pH-dependence of the ratio kcat/Km decreases with increase in pH from 5.5 to 8.5); Bacillus thermoproteolyticus [Kusano 2006]

Temperature optimum:
- 25 °C (assay at); Bacillus thermoproteolyticus, Geobacillus stearothermophilus [Yasukawa 2007a, Takita 2008, Inouye 2007b, Tatsumi 2007, Hashida 2007a, Hashida 2007b, Pazhang 2006, Yasukawa 2007b, Yasukawa 2006, Ceruso 2012, Menach 2010, Chen 2012, Menach 2012, Rocha-Martin 2018]
- 30 °C; Halobacillus sp. [Yang 2013]
- 37 °C (assay at); Homo sapiens, Bacillus thermoproteolyticus, Bacillus sp. (in: Bacteria) [Gragnani 2007, Gokhale 2007, Matsumiya 2011, Ceruso 2012, Adekoya 2014, Kim 2015]
- 37-65 °C (assay at); Bacillus thermoproteolyticus [Guinane 2015]
- 50 °C; Bacillus thermoproteolyticus, Bacillus proteolyticus [Kudryashova 1998, Oyama 1992]
- 65 °C (assay at); Bacillus thermoproteolyticus [Sato 2012]
- 70 °C (assay at); Bacillus thermoproteolyticus [Owen 2007]

Temperature range:
- 20-80 °C; Bacillus thermoproteolyticus [Kudryashova 1998]
- 25-70 °C (hydrolysis of bovine alpha-lactalbumin at 25°C and 70°C under nonreducing conditions. At 25°C, substrate undergoes limited hydrolysis leading to peptides no longer degraded. At 70°C, protein is first quickly cleaved, then unfolded, leading to the release of intermediate peptides that may be further degraded); Bacillus thermoproteolyticus [NNegue 2006]

pH stability:
- 7 (after precipitation with trichloroacetic acid the purified enzyme irreversibly loses activity and solubility at neutral pH); Bacillus thermoproteolyticus [Titani 1972]

Thermal stability:
- cold-adapted thermolysin-like protease, 20% activity remains; Halobacillus sp. [Yang 2013]
- thermostable neutral protease; Geobacillus stearothermophilus [Ke 2013]
- 37 °C (incubation of impure enzyme at 37°C causes proteolysis of impurities, whereas the protease remains active and uncleaved); Staphylococcus pseudintermedius [Wladyka 2008]
- 80 °C (1 h, heated enzyme has the same maximum velocity but lower affinity for substrate than the native); Bacillus thermoproteolyticus [Ohta 1966]
- 80 °C (first-order rate constant of the thermal inactivation at 80°C in the presence of 1-100mM CaCl2); Bacillus thermoproteolyticus [Menach 2012]
- 80 °C (half-life of wild-type enzyme is 18.3 min, half-lives of mutants are 25 min for L155A, 24 min for L155S, 60.8 min for L155A/I156V, 62.4 min for L155S/I156N, 93.3 for L155S/I156N, and 40 min for L155S/I156V); Bacillus sp. (in: Bacteria) [Matsumiya 2011]
- 80 °C (the rate constant (kobs) for thermal inactivation at 80°C is 84000 s-1 for the wild type enzyme); Bacillus thermoproteolyticus [Kusano 2010b]
- 80 °C (thermoinactivation of thermolysin at 80°C in 50% of solvents, half-lives of 3-20 min, with the increase in solvent hydrophobicity, thermal stability of the enzyme decreases, overview); Bacillus thermoproteolyticus [Pazhang 2006]
- 82 °C (the enzyme loses 50% of its activity after 30 min at 82°C); Bacillus thermoproteolyticus [Adekoya 2009]
- 85 °C (30 min, 51% remaining activity of recombinaqnt wild-type enzyme, 35-78% remaining activity of mutant enzymes); Bacillus thermoproteolyticus [Takita 2008]

Stability:
- After precipitation with trichloroacetic acid the purified enzyme irreversibly loses activity and solubility at neutral pH; Bacillus thermoproteolyticus [Titani 1972]
- Ca2+ increases thermal stability; Bacillus thermoproteolyticus [Tajima 1976]
- Ca2+ stablizes the enzyme; Bacillus thermoproteolyticus [Menach 2012]
- Calcium is necessary to stabilize the structure of thermolysin; Bacillus thermoproteolyticus [Tajima 1976]
- enzyme is stable in presence of CaCl2; Staphylococcus pseudintermedius [Wladyka 2008]
- important role of Asn116 in the activity and stability of thermolysin presumably by stabilizing the beta-hairpin structure. In the N-terminal domain of thermolysin, two antiparallel beta-strands, Asn112-Ala113-Phe114-Trp115 and Ser118-Gln119-Met120-Val121-Tyr122 are connected by an Asn116-Gly117 turn to form a beta-hairpin structure; Bacillus thermoproteolyticus [Menach 2012]

Organic solvents:
- solvents cause mixed inhibition of thermolysin, kinetic and structural studies, overview; Bacillus thermoproteolyticus [Pazhang 2006]
- 2-methyl-2-butanol (no reduction in activity of immobilized thermolysin after 2 h in 5% tert-amyl alcohol, whereas the free enzyme loses 32.5% of its catalytic activity); Bacillus thermoproteolyticus [Chen 2012]
- dimethylformamide (half-life is 6 min at 80°C, trehalose stabilizes the enzyme in DMF); Bacillus thermoproteolyticus [Pazhang 2006]
- DMSO (half-life is over 20 min at 80°C); Bacillus thermoproteolyticus [Pazhang 2006]
- isopropanol (half-life is 4 min at 80°C, stabilizes the enzyme); Bacillus thermoproteolyticus [Pazhang 2006]
- n-propanol (half-life is 3 min at 80°C, glycerol stabilizes the enzyme); Bacillus thermoproteolyticus [Pazhang 2006]

Crystal structure:
- analysis of the crystal structure of enzyme complexed with substrates L-phenylalanine methyl ester and carbobenzoxy-L-aspartic, or with inhibitor carbobenzoxy-L-phenylalanine-phosphonamidate-L-leucyl-L-alanine, X-ray diffraction structure determination and analysis, modeling; Bacillus thermoproteolyticus [Birrane 2014]
- commercial preparation of crystalline enzyme; Bacillus thermoproteolyticus [Titani 1972]
- crystal structure determination; Bacillus thermoproteolyticus [Inouye 2007b]
- crystallization of tetragonal thermolysin, at room temperature, structure determination and anaylsis, fluctuations and solvent-accessible surface areas, biological nanopores and water densities, and radial distributions of water and ions, overview; Bacillus thermoproteolyticus [Hu 2008]
- data in presence of 4 M NaCl, introduced into crystals originally grown without NaCl; Bacillus thermoproteolyticus [Kamo 2005]
- multiple-solvent crystal structure determination cell dimensions dependent on isopropanol concentration; Bacillus thermoproteolyticus [English 1999]
- native thermolysin in complex with 3-methylaspirin, 3-methylaspirin ethyl ester, and 3-methylaspirin cyclopropyl ester, sitting drop vapor diffusion method, using water as reservoir solution, at 18°C; Bacillus thermoproteolyticus [Englert 2010]
- recrystallized 3 times from DMSO; Bacillus thermoproteolyticus [Takeuchi 1999]
- resiudes H142, H146, and E166 coordinate the catalytic zinc, while E143 and H231 are required for the catalytic activity; Bacillus thermoproteolyticus [Khan 2009]
- structure, electron density map at 2.3 A resolution; Bacillus thermoproteolyticus [Colman.P.M.; Jansonius 1972]
- thiocyanate as crystallizing agent, space group P6(1)22, unit-cell parameters a and b : 93.17 A; Bacillus thermoproteolyticus [Gaucher 2002]
- three times crystallized and lyophilized preparation, Lot T5CB491; Bacillus thermoproteolyticus [Muta 2002]
- three-times crystallized preparation, Lot T5CB491 from Daiwa Kasei, Osaka; Bacillus thermoproteolyticus [Kuzuya 2001]
- TLN-inhibitor complex, 3 alpha-mercaptoacyldipeptides in the thermolysin active site crystallized, hexagonal crystals, space group P6(1)22, [(2S)-2-sulfanyl-3-phenylpropanoyl]Gly-(5-Ph)Pro, parameters a : b : 93.50 A, c : 131.30 A, [(2S)-2-sulfanyl-3-phenylpropanoyl]Phe-Tyr, a : b : 93.97 A, c : 131.79 A, [(2S,R)-2-sulfanylheptanoyl]Phe-Ala, a : b : 93.31 A, c : 131.83 A; Bacillus thermoproteolyticus [Gaucher 1999]

References:
[Ohta 1966] Ohta, Y.; Ogura, Y.; Wada, A. Thermostable protease from thermophilic bacteria. I. Thermostability, physiocochemical properties, and amino acid composition (1966), J. Biol. Chem., 241, 5919-5925.
[Titani 1972] Titani, K.; Hermodson, M.A.; Ericsson, L.H.; Walsh, K.A.; Neurath, H. Amino acid sequence of thermolysin. Isolation and characterization of the fragments obtained by cleavage with cyanogen bromide (1972), Biochemistry, 11, 2427-2435.
[Tajima 1976] Tajima, M.; Urabe, I.; Yutani, K.; Okada, H. Role of calcium ions in the thermostability of thermolysin and Bacillus subtilis var. amylosacchariticus neutral protease (1976), Eur. J. Biochem., 64, 243-247.
[Colman.P.M.; Jansonius 1972] Colman.P.M.; Jansonius, J.N.; Matthews, B.M. The structure of thermolysin: an electron density map at 2-3 A resolution (1972), J. Mol. Biol., 70, 701-724.
[Gaucher 2002] Gaucher, J.F.; Selkti, M.; Prange, T.; Tomas, A. The 2.2 A resolution structure of thermolysin (TLN) crystallized in the presence of potassium thiocyanate (2002), Acta Crystallogr. Sect. D, 58, 2198-2200.
[Marie-Claire 1997] Marie-Claire, C.; Ruffet, E.; Antonczak, S.; Beaumont, A.; O'Donohue, M.; Roques, B.P.; Fournie-Zaluski, M.C. Evidence by site-directed mutagenesis that arginine 203 of thermolysin and arginine 717 of neprilysin (neutral endopeptidase) play equivalent critical roles in substrate hydrolysis and inhibitor binding (1997), Biochemistry, 36, 13938-13945.
[Gaucher 1999] Gaucher, J.F.; Selkti, M.; Tiraboschi, G.; Prange, T.; Roques, B.P.; Tomas, A.; Fournie-Zaluski, M.C. Crystal structures of alpha-mercaptoacyldipeptides in the thermolysin active site: structural parameters for a Zn monodentation or bidentation in metalloendopeptidases (1999), Biochemistry, 38, 12569-12576.
[Kudryashova 1998] Kudryashova, E.V.; Mozhaev, V.V.; Balny, C. Catalytic activity of thermolysin under extremes of pressure and temperature: modulation by metal ions (1998), Biochim. Biophys. Acta, 1386, 199-210.
[Takeuchi 1999] Takeuchi, T.; Bottcher, A.; Quezada, C.M.; Meade, T.J.; Gray, H.B. Inhibition of thermolysin and human alpha-thrombin by cobalt(III) Schiff base complexes (1999), Bioorg. Med. Chem., 7, 815-819.
[Murakami 2001] Murakami, Y.; Chiba, K.; Oda, T.; Hirata, A. Novel kinetic analysis of enzymatic dipeptide synthesis: effect of pH and substrates on thermolysin catalysis (2001), Biotechnol. Bioeng., 74, 406-415.
[Marie-Claire 1998] Marie-Claire, C.; Ruffet, E.; Tiraboschi, G.; Fournie-Zaluski, M.C. Differences in transition state stabilization between thermolysin (EC 3.4.24.27) and neprilysin (EC 3.4.24.11) (1998), FEBS Lett., 438, 215-219.
[Inouye 1997] Inouye, K.; Lee, S.B.; Nambu, K.; Tonomura, B. Effects of pH, temperature, and alcohols on the remarkable activation of thermolysin by salts (1997), J. Biochem., 122, 358-364.
[Kuzuya 2001] Kuzuya, K.; Inouye, K. Effects of cobalt-substitution of the active zinc ion in thermolysin on its activity and active-site microenvironment (2001), J. Biochem., 130, 783-788.
[Muta 2002] Muta, Y.; Inouye, K. Inhibitory effects of alcohols on thermolysin activity as examined using a fluorescent substrate (2002), J. Biochem., 132, 945-951.
[Baltora-Rosset 1999] Baltora-Rosset, S.; Aboubeker, A.; Dupradeau, F.Y.; Pauthe, E.; Gacel, G.A.; Larreta-Garde, V.; Monti, J.P. Structural studies by 1H NMR and molecular modeling of peptide substrates of thermolysin in relation with its proteasic activity in water and glycerol (1999), J. Biomol. Struct. Dyn., 16, 1061-1074.
[English 1999] English, A.C.; Done, S.H.; Caves, L.S.; Groom, C.R.; Hubbard, R.E. Locating interaction sites on proteins: the crystal structure of thermolysin soaked in 2% to 100% isopropanol (1999), Proteins, 37, 628-640.
[Oyama 1992] Oyama, K. The industrial production of aspartame (1992), Chirality Ind., 1, 237-247.
[Kamo 2005] Kamo, M.; Inouye, K.; Nagata, K.; Tanokura, M. Preliminary X-ray crystallographic analysis of thermolysin in the presence of 4 M NaCl (2005), Acta crystallogr. Sect. D, 61, 710-712.
[NNegue 2006] NNegue, M.; Miclo, L.; Girardet, J.; Campagna, S.; Molle, D.; Gaillard, J. Proteolysis of bovine ?-lactalbumin by thermolysin during thermal denaturation (2006), Int. Dairy J., 16, 1157-1167.
[Matsumiya 2004] Matsumiya, Y.; Nishikawa, K.; Aoshima, H.; Inouye, K.; Kubo, M. Analysis of autodegradation sites of thermolysin and enhancement of its thermostability by modifying Leu155 at an autodegradation site (2004), J. Biochem., 135, 547-553.
[Kusano 2006] Kusano, M.; Yasukawa, K.; Hashida, Y.; Inouye, K. Engineering of the pH-dependence of thermolysin activity as examined by site-directed mutagenesis of Asn112 located at the active site of thermolysin (2006), J. Biochem., 139, 1017-1023.
[Matsumiya 2005] Matsumiya, Y.; Nishikawa, K.; Inouye, K.; Kubo, M. Mutational effect for stability in a conserved region of thermolysin (2005), Lett. Appl. Microbiol., 40, 329-334.
[Inouye 2006] Inouye, K.; Minoda, M.; Takita, T.; Sakurama, H.; Hashida, Y.; Kusano, M.; Yasukawa, K. Extracellular production of recombinant thermolysin expressed in Escherichia coli, and its purification and enzymatic characterization (2006), Protein Expr. Purif., 46, 248-255.
[Yasukawa 2007a] Yasukawa, K.; Inouye, K. Improving the activity and stability of thermolysin by site-directed mutagenesis (2007), Biochim. Biophys. Acta, 1774, 1281-1288.
[Takita 2008] Takita, T.; Aono, T.; Sakurama, H.; Itoh, T.; Wada, T.; Minoda, M.; Yasukawa, K.; Inouye, K. Effects of introducing negative charges into the molecular surface of thermolysin by site-directed mutagenesis on its activity and stability (2008), Biochim. Biophys. Acta, 1784, 481-488.
[Inouye 2007b] Inouye, K.; Kusano, M.; Hashida, Y.; Minoda, M.; Yasukawa, K. Engineering, expression, purification, and production of recombinant thermolysin (2007), Biotechnol. Annu. Rev., 13, 43-64.
[Gragnani 2007] Gragnani, A.; Sobral, C.S.; Ferreira, L.M. Thermolysin in human cultured keratinocyte isolation (2007), Braz. J. Biol., 67, 105-109.
[Tatsumi 2007] Tatsumi, C.; Hashida, Y.; Yasukawa, K.; Inouye, K. Effects of site-directed mutagenesis of the surface residues Gln128 and Gln225 of thermolysin on its catalytic activity (2007), J. Biochem., 141, 835-842.
[Hashida 2007a] Hashida, Y.; Inouye, K. Kinetic analysis of the activation-and-inhibition dual effects of cobalt ion on thermolysin activity (2007), J. Biochem., 141, 843-853.
[Hashida 2007b] Hashida, Y.; Inouye, K. Molecular mechanism of the inhibitory effect of cobalt ion on thermolysin activity and the suppressive effect of calcium ion on the cobalt ion-dependent inactivation of thermolysin (2007), J. Biochem., 141, 879-888.
[Gokhale 2007] Gokhale, N.H.; Bradford, S.; Cowan, J.A. Stimulation and oxidative catalytic inactivation of thermolysin by copper.Cys-Gly-His-Lys (2007), J. Biol. Inorg. Chem., 12, 981-987.
[Pazhang 2006] Pazhang, M.; Khajeh, K.; Ranjbar, B.; Hosseinkhani, S. Effects of water-miscible solvents and polyhydroxy compounds on the structure and enzymatic activity of thermolysin (2006), J. Biotechnol., 127, 45-53.
[Hu 2008] Hu, Z.; Jiang, J. Molecular dynamics simulations for water and ions in protein crystals (2008), Langmuir, 24, 4215-4223.
[Owen 2007] Owen, J.P.; Maddison, B.C.; Whitelam, G.C.; Gough, K.C. Use of thermolysin in the diagnosis of prion diseases (2007), Mol. Biotechnol., 35, 161-170.
[Yasukawa 2007b] Yasukawa, K.; Kusano, M.; Inouye, K. A new method for the extracellular production of recombinant thermolysin by co-expressing the mature sequence and pro-sequence in Escherichia coli (2007), Protein Eng. Des. Sel., 20, 375-383.
[Yasukawa 2006] Yasukawa, K.; Kusano, M.; Nakamura, K.; Inouye, K. Characterization of Gly-D-Phe, Gly-L-Leu, and D-Phe as affinity ligands to thermolysin (2006), Protein Expr. Purif., 46, 332-336.
[Wladyka 2008] Wladyka, B.; Bista, M.; Sabat, A.J.; Bonar, E.; Grzeszczuk, S.; Hryniewicz, W.; Dubin, A. A novel member of the thermolysin family, cloning and biochemical characterization of metalloprotease from Staphylococcus pseudintermedius (2008), Acta Biochim. Pol., 55, 525-536.
[Kusano 2009] Kusano, M.; Yasukawa, K.; Inouye, K. Insights into the catalytic roles of the polypeptide regions in the active site of thermolysin and generation of the thermolysin variants with high activity and stability (2009), J. Biochem., 145, 103-113.
[Khan 2009] Khan, M.T.; Fuskevag, O.M.; Sylte, I. Discovery of potent thermolysin inhibitors using structure based virtual screening and binding assays (2009), J. Med. Chem., 52, 48-61.
[Adekoya 2009] Adekoya, O.A.; Sylte, I. The thermolysin family (M4) of enzymes: therapeutic and biotechnological potential (2009), Chem. Biol. Drug Des., 73, 7-16.
[Englert 2010] Englert, L.; Silber, K.; Steuber, H.; Brass, S.; Over, B.; Gerber, H.D.; Heine, A.; Diederich, W.E.; Klebe, G. Fragment-based lead discovery: screening and optimizing fragments for thermolysin inhibition (2010), ChemMedChem, 5, 930-940.
[Kusano 2010a] Kusano, M.; Yasukawa, K.; Inouye, K. Synthesis of N-carbobenzoxy-L-aspartyl-L-phenylalanine methyl ester catalyzed by thermolysin variants with improved activity (2010), Enzyme Microb. Technol., 46, 320-325.
[Kusano 2010b] Kusano, M.; Yasukawa, K.; Inouye, K. Effects of the mutational combinations on the activity and stability of thermolysin (2010), J. Biotechnol., 147, 7-16.
[Matsumiya 2011] Matsumiya, Y.; Murata, N.; Inouye, K.; Kubo, M. Further stabilization of Leu155 mutant thermolysins by mutation of an autodegradation site (2011), Appl. Biochem. Biotechnol., 166, 735-743.
[Ceruso 2012] Ceruso, M.; Howe, N.; Malthouse, J.P. Mechanism of the binding of Z-L-tryptophan and Z-L-phenylalanine to thermolysin and stromelysin-1 in aqueous solutions (2012), Biochim. Biophys. Acta, 1824, 303-310.
[Menach 2010] Menach, E.; Yasukawa, K.; Inouye, K. Effects of site-directed mutagenesis of the loop residue of the N-terminal domain Gly117 of thermolysin on its catalytic activity (2010), Biosci. Biotechnol. Biochem., 74, 2457-2462.
[Eijsink 2011] Eijsink, V.; Matthews, B.; Vriend, G. The role of calcium ions in the stability and instability of a thermolysin-like protease (2011), Protein Sci., 20, 1346-1355.
[Birrane 2014] Birrane, G.; Bhyravbhatla, B.; Navia, M. Synthesis of aspartame by thermolysin: an x-ray structural study (2014), ACS Med. Chem. Lett., 5, 706-710.
[Chen 2012] Chen, F.; Zhang, F.; Du, F.; Wang, A.; Gao, W.; Wang, Q.; Yin, X.; Xie, T. A novel and efficient method for the immobilization of thermolysin using sodium chloride salting-in and consecutive microwave irradiation (2012), Biores. Technol., 115, 158-163.
[Sato 2012] Sato, Y.; Toyoda, T.; Shimizu-Ibuka, A.; Tamura, T.; Kobayashi-Hattori, K.; Nakamura, T.; Arai, S.; Mura, K. Novel angiotensin I-converting enzyme inhibitory peptides found in a thermolysin-treated elastin with antihypertensive activity (2012), Biosci. Biotechnol. Biochem., 76, 1329-1333.
[Adekoya 2014] Adekoya, O.; Sjoeli, S.; Wuxiuer, Y.; Bilto, I.; Marques, S.; Santos, M.; Nuti, E.; Cercignani, G.; Rossello, A.; Winberg, J.; Sylte, I. Inhibition of pseudolysin and thermolysin by hydroxamate-based MMP inhibitors (2014), Eur. J. Med. Chem., 89, 340-348.
[Ke 2013] Ke, Q.; Chen, A.; Minoda, M.; Yoshida, H. Safety evaluation of a thermolysin enzyme produced from Geobacillus stearothermophilus (2013), Food Chem. Toxicol., 59, 541-548.
[Guinane 2015] Guinane, C.; Kent, R.; Norberg, S.; O'Connor, P.; Cotter, P.; Hill, C.; Fitzgerald, G.; Stanton, C.; Ross, R. Generation of the antimicrobial peptide caseicin A from casein by hydrolysis with thermolysin enzymes (2015), Int. Dairy J., 49, 1-7.
[Menach 2012] Menach, E.; Yasukawa, K.; Inouye, K. Effects of site-directed mutagenesis of Asn116 in the beta-hairpin of the N-terminal domain of thermolysin on its activity and stability (2012), J. Biochem., 152, 231-239.
[Yang 2013] Yang, J.; Li, J.; Mai, Z.; Tian, X.; Zhang, S. Purification, characterization, and gene cloning of a cold-adapted thermolysin-like protease from Halobacillus sp. SCSIO 20089 (2013), J. Biosci. Bioeng., 115, 628-632.
[Kim 2015] Kim, C.; Lee, D.; Lee, C.; Ahn, I. Dityrosine-based substrates for the selective and sensitive assay of thermolysin (2015), J. Ind. Eng. Chem., 21, 248-253.
[Rocha-Martin 2018] Rocha-Martin, J.; Fernandez-Lorente, G.; Guisan, J. Sequential hydrolysis of commercial casein hydrolysate by immobilized trypsin and thermolysin to produce bioactive phosphopeptides (2018), Biocatal. Biotransform., 36, 159-171 .